PCK1: pathway-derived functional interactions
Reactome functional interaction network. Organism: Homo sapiens.

- PCK1 is acted on by [expression control] ATF2, CEBPA, CREB1, CREM, EP300, FOSL2, FOXA1, FOXA2, HNF4A, HNF4G, JUND, PPARA, PPARG, RARA, RARB, RXRA, SP1, TCF12.